MNXR159958: O-antigen group O:43 polymerase yielding a short O antigen length (15 repeat units)

Reaction: Periplasmic O antigen group O:43 polysaccharide with a short chain length (15 repeat units) + 4 undecaprenyl diphosphate = 5 Periplasmic O antigen group O:43 repeat unit on undecaprenyl diphosphate carrier
Not balanced or not checked.
Compounds:
- Periplasmic O antigen group O:43 polysaccharide with a short chain length (15 repeat units) (MNXM1092341; biggM:OA43_ST)
- undecaprenyl diphosphate (MNXM1364680; chebi:53042), C55H92O7P2, charge 0, SMILES CC(C)=CCCC(C)=CCCC(C)=CCCC(C)=CCCC(C)=CCCC(C)=CCCC(C)=CCCC(C)=CCCC(C)=CCCC(C)=CCCC(C)=CCOP(=O)(O)OP(=O)(O)O
- Periplasmic O antigen group O:43 repeat unit on undecaprenyl diphosphate carrier (MNXM1094373; biggM:udcdpglcnac_a1_3_galnac_b1_3_gal_a1_3_gal_a1_2_fuc)

The same reaction in each source database:
- BiGG OA43PST (O-antigen group O:43 polymerase yielding a short O antigen length (15 repeat units)): 4 Undecaprenyl diphosphate + Periplasmic O antigen group O:43 polysaccharide with a short chain length (15 repeat units) = 5 Periplasmic O antigen group O:43 repeat unit on undecaprenyl diphosphate carrier
